CDH9
Type: protein
Organism: Homo sapiens
Identifier: Q9ULB4
Protein name: Cadherin-9

Curated causal relations that act on it:
calcium(2+) (small molecule) up-regulates the activity of CDH9 by chemical activation.
  Evidence (PMID 22535893; Homo sapiens): Cadherins are Ca(2+)-dependent cell-cell adhesion molecules that play critical roles in animal morphogenesis.